Crosstalk Between Peroxisome Proliferator-Activated Receptor Gamma and the Canonical WNT/β-Catenin Pathway in Chronic Inflammation and Oxidative Stress During Carcinogenesis.
Crosstalk Between Peroxisome Proliferator-Activated Receptor Gamma and the Canonical WNT/β-Catenin Pathway in Chronic Inflammation and Oxidative Stress During Carcinogenesis. Alexandre Vallée, et al. Front Immunol. 2018;9:745. PMC5908886, F4

Peroxisome proliferator-activated receptor gamma (PPARγ) translocates to the nucleus to bind with retinoid X receptor (RXR) and then activates PPAR response elements (PPREs), such as superoxide dismutase (SOD) to inhibit reactive oxygen species (ROS) generation. ROS inhibition does not stimulate the β-catenin nuclear transcription and therefore does not activate proliferation processes and the NFκB pathway. PPARγ, through its anti-inflammatory role, inhibits NFκB and decreases inflammation. Through a catenin domain, PPARγ directly inhibits the TCF/LEF/β-catenin nuclear activity. In parallel, PPARγ can activate DKK, a WNT inhibitor.

Text mining of the figure suggests these Homo sapiens genes: CTNNB1, APC, LRP6, LRP5
